HMOX1
Type: protein
Organism: Homo sapiens
Identifier: P09601
Protein name: Heme oxygenase 1

Targets:
1. HMOX1 up-regulates Proliferation (phenotype) (indirect). PMID 17148680
2. HMOX1 down-regulates Apoptosis (phenotype) (indirect). PMID 21037234, PMID 26722274
3. HMOX1 down-regulates the activity of HBA1. PMID 10490932
4. HMOX1 is a component of STC2/HMOX1 (complex). PMID 22503972
5. HMOX1 down-regulates the quantity of heme (small molecule) by chemical modification. PMID 16115609, PMID 10490932
6. HMOX1 increases the expression of BAD by transcriptional regulation (indirect). PMID 26722274
7. HMOX1 increases the expression of BCL2 by transcriptional regulation (indirect). PMID 26722274